Causal activity model. Organism: Saccharomyces cerevisiae S288C.

1. transcription factor TFIIH holo complex binding, enabled by DEF1 [direct assay: PMID 29180430]
   occurs in: nucleus [PMID 11859374]
   part of: positive regulation of transcription initiation by RNA polymerase II [PMID 29180430]

Gene products: DEF1

Model: Def1 interacts with TFIIH, enhances transcription initiation